# 3 Malonyl-CoA + 5 Methylmalonyl-CoA + 7 NADPH + 7 H+ <=> Protomycinolide IV + 8 CoA + 8 CO2 + 4 H2O + 7 NADP+
KEGG reaction R12660

Equation:
3 Malonyl-CoA + 5 Methylmalonyl-CoA + 7 NADPH + 7 H+ <=> Protomycinolide IV + 8 CoA + 8 CO2 + 4 H2O + 7 NADP+

Compounds:
- H2O (C00001, H2O)
- NADPH (C00005, C21H30N7O17P3)
- NADP+ (C00006, C21H29N7O17P3)
- CoA (C00010, C21H36N7O16P3S)
- CO2 (C00011, CO2)
- H+ (C00080, H)
- Malonyl-CoA (C00083, C24H38N7O19P3S)
- Methylmalonyl-CoA (C02557, C25H40N7O19P3S)
- Protomycinolide IV (C15685, C21H32O4)

Pathways:
- Biosynthesis of 12-, 14- and 16-membered macrolides (map00522)
- Metabolic pathways (map01100)
- Biosynthesis of secondary metabolites (map01110)

Modules:
- Mycinamicin biosynthesis, malonyl-CoA + methylmalonyl-CoA => protomycinolide IV => mycinamicin II (M00934)

Orthologs:
- protomycinolide IV synthase 1 (mycAI, K24528)
- protomycinolide IV synthase 2 (mycAII, K24559)
- protomycinolide IV synthase 3 (mycAIII, K24560)
- protomycinolide IV synthase 4 (mycAIV, K24561)
- protomycinolide IV synthase 5 (mycAV, K24562)

Comment:
- protomycinolide IV synthase,MycAI-AV

References:
- Anzai Y et al. The targeted inactivation of polyketide synthase mycAV in the mycinamicin producer, Micromonospora griseorubida, and a complementation study. FEMS Microbiol Lett 238:315-20 (2004) PMID:15358416
- Anzai Y et al. Organization of the biosynthetic gene cluster for the polyketide macrolide mycinamicin in Micromonospora griseorubida. FEMS Microbiol Lett 218:135-41 (2003) PMID:12583909
